# GlnR regulon

Organism: Bacillus clausii KSM-K16
Source: RegPrecise 3
Regulator type: Transcription factor
Regulation mode: repressor
Size: 1 genes in 1 operons
Method: comparative genomics reconstruction; positions are relative to the first gene's start codon

Regulated operons:
Operon tnrA
  Site: TTGTTAGATTTTCTTACAT at -100 (score 5.4)
  tnrA (ABC1760): Transcriptional regulator of nitrogen assimilation, MerR family

Biological process: Nitrogen assimilation
Effector: Feedback-inhibited GlnA, glutamine synthetase
Regulator family: MerR
Regulog: GlnR - Bacillales
